hypothetical protein (PA2807)

Organism: Pseudomonas aeruginosa PAO1
Location: Unknown
Specific function: copper ion binding, electron carrier activity